MNXR143737: anthocyanidin 3-O-glucosyltransferase

Reaction: UDP + H(+) + an anthocyanidin-3-O-beta-D-glucoside = UDP-alpha-D-glucose + an anthocyanidin with a 3-hydroxy group
Mass and charge balanced.
Compounds:
- UDP (MNXM1102128; chebi:58223), C9H11N2O12P2, charge -3, SMILES O=C1C=CN([C@@H]2O[C@H](COP(=O)([O-])OP(=O)([O-])[O-])[C@@H](O)[C@H]2O)C(=O)N1
- H(+) (MNXM1; mnx:PROTON), H, charge 1, SMILES [H+]
- an anthocyanidin-3-O-beta-D-glucoside (MNXM738236; metacycM:Anthocyanidin-3-O-beta-D-glucosides), C21H12O7*9, charge 1, SMILES [*]C1=C([*])C([*])=C(C2=[O+]C3=C([*])C([*])=C([*])C([*])=C3C=C2O[C@@H]2O[C@H](CO)[C@@H](O)[C@H](O)[C@H]2O)C([*])=C1[*]
- UDP-alpha-D-glucose (MNXM1364019; chebi:58885), C15H22N2O17P2, charge -2, SMILES O=C1C=CN([C@@H]2O[C@H](COP(=O)([O-])OP(=O)([O-])O[C@H]3O[C@H](CO)[C@@H](O)[C@H](O)[C@H]3O)[C@@H](O)[C@H]2O)C(=O)N1
- an anthocyanidin with a 3-hydroxy group (MNXM730263; metacycM:3-OH-Anthocyanidins), C15H2O2*9, charge 1, SMILES [*]C1=C([*])C([*])=C(C2=[O+]C3=C([*])C([*])=C([*])C([*])=C3C=C2O)C([*])=C1[*]
EC numbers: 2.4.1.115 (anthocyanidin 3-O-glucosyltransferase)

The same reaction in each source database:
- MetaCyc 2.4.1.115-RXN: UDP-alpha-D-glucose + an anthocyanidin with a 3-hydroxy group => an anthocyanidin-3-O-beta-D-glucoside + UDP + H+
